Olfr283 (MGI:MGI:3030117)
Organism: Mus musculus
Type: Gene Ontology causal activity model

Annotated activities:
- Or8s2 acts causally upstream of or within sensory perception of smell [PMID 14611657]
- Or8s2 acts causally upstream of or within G protein-coupled receptor signaling pathway [PMID 14611657]
- Or8s2 has olfactory receptor activity [PMID 14611657]
Other statements:
- Or8s2 (located in membrane) [PMID 14611657]